Acute phase response network: The acute phase response was the most-significantly represented pathway common to all CAPN5-NIV stages
Proteomic insight into the pathogenesis of CAPN5-vitreoretinopathy. Gabriel Velez, et al. Sci Rep. 2019;9:7608. PMC6527583, F4

Acute phase response network: The acute phase response was the most-significantly represented pathway common to all CAPN5-NIV stages. There were 25 acute phase response proteins elevated in CAPN5-NIV. Results are displayed as a protein interaction network with proteins (nodes) represented as circles and connected by lines representing predicted or experimentally-confirmed interactions (edges). Nodes are highlighted by their respective molecular pathway or function: complement cascade, coagulation cascade, and molecular transport.

Candidate Homo sapiens genes, from OCR of the figure and alias matching: C1S, C4B, C1R, C4A, C5, IL6ST, HPX, C9, FGB, INF2, AMBP, FGG, APOH, ORM1, RBP4, FN1, FGA, APOA1, TTR, HRG, TF, F2
